OR2AG2 (olfactory receptor, family 2, subfamily AG, member 2)
Signalling relations curated in SPIKE. Organism: Homo sapiens.

Member of: Olfactory receptors-F2 (family)